Operon: mngAB
Species: Escherichia coli K-12 MG1655
Database: RegulonDB 14.5
Location: 765984-770611, forward strand
Promoter sequences: the transcription start is the capital letter

Genes in order:
1. mngA (b0731): 2-O-α-mannosyl-D-glycerate specific PTS enzyme II
2. mngB (b0732): α-mannosidase

Transcription units:
- mngB, from promoter mngBp1 (sigma70), start -153 from mngB, sequence cggcctttcgacacccggtgccggcattttctcgctctttttacttcatgataatggcgcGggcggtgttatggcggcaat. Weak evidence, PMID 30536863.
- mngB, from promoter mngBp2, start -183 from mngB, sequence aacgggcgctattgtcggtgcgatgaatatcggcctttcgacacccggtgccggcattttCtcgctctttttacttcatga. Weak evidence, PMID 30536865.
- mngA, mngB, from promoter mngAp (sigma32), start -173 from mngA, sequence ctgacgccaaactctgtttgtagcgctgattcagtgggtaacgcatcgccaggtttaagcTcgccacgcgcaatttgttca; repressed by MngR. Weak evidence, PMID 14645248.
